# Leucine Stimulation on Insulin Signaling (SMP0000682, PW000659)

Organism: Homo sapiens
Category: Metabolite Pathway / Signaling

## Reactions and transport
1. Insulin receptor substrate 2 (IRS2) => Insulin receptor substrate 2 (IRS2) (the change is not specified); catalyst: Insulin receptor (INSR); EC 2.7.10.1; in Cytosol
2. Phosphatidylinositol 4,5-bisphosphate 3-kinase (PIK3CG, PIK3R6) + Insulin receptor substrate 2 (IRS2) + Insulin receptor substrate 1 (IRS1) => Phosphatidylinositol 4,5-bisphosphate 3-kinase complex (PIK3CG, PIK3R6, IRS2, IRS1); spontaneous; in Cytosol
3. Insulin receptor substrate 1 (IRS1) => Insulin receptor substrate 1 (IRS1) (the change is not specified); catalyst: Insulin receptor (INSR); EC 2.7.10.1; in Cell Membrane
4. Eukaryotic translation initiation factor 4E-binding protein 1 (EIF4EBP1) => Eukaryotic translation initiation factor 4E-binding protein 1 (EIF4EBP1) (the change is not specified); catalyst: Serine/threonine-protein kinase mTOR (MTOR); EC 2.7.11.1; in Cytosol
5. Transport: L-Leucine [Extracellular Space] => L-Leucine [Cytosol]; transporter: Large neutral amino acids transporter small subunit 1 (SLC7A5)

## Regulation
Inhibition (-): GTP-binding protein Rheb (RHEB) [Cytosol]; TSC inhibition of Rheb; Tuberous sclerosis complex (TSC1, TSC2) [Cytosol]
Activation (+): GTP-binding protein Rheb (RHEB) [Cytosol]; Leucine activation of Rheb; L-Leucine [Cytosol]
Activation (+): GTP-binding protein Rheb (RHEB) [Cytosol]; Serine/threonine-protein kinase mTOR (MTOR) [Cytosol]; Rheb activation of mTOR
Activation (+): Ribosomal protein S6 kinase beta-1 (RPS6KB1) [Cytosol]; Serine/threonine-protein kinase mTOR (MTOR) [Cytosol]; mTOR activation of p70S6K
Inhibition (-): Eukaryotic translation initiation factor 4E (EIF4E) [Cytosol]; 4EBP1 inhibition of eIF4E; Eukaryotic translation initiation factor 4E-binding protein 1 (EIF4EBP1) [Cytosol]
Activation (+): Insulin receptor activation; Insulin receptor (INSR) [Cell Membrane]; Insulin (INS) [Extracellular Space]
Activation (+): PI3-K activation of PKB; Phosphatidylinositol 4,5-bisphosphate 3-kinase complex (PIK3CG, PIK3R6, IRS2, IRS1) [Cytosol]; RAC-alpha serine/threonine-protein kinase (AKT1) [Cytosol]
Inhibition (-): PKB inhibition of TSC; Tuberous sclerosis complex (TSC1, TSC2) [Cytosol]; RAC-alpha serine/threonine-protein kinase (AKT1) [Cytosol]

## Linked pathways
PI3-K activation of PKB; PKB inhibition of TSC; TSC inhibition of Rheb; Leucine activation of Rheb; Rheb activation of mTOR; mTOR activation of p70S6K; 4EBP1 inhibition of eIF4E; Insulin receptor activation

## Proteins
Serine/threonine-protein kinase mTOR (MTOR, P42345); Ribosomal protein S6 kinase beta-1 (RPS6KB1, P23443); RAC-alpha serine/threonine-protein kinase (AKT1, P31749); Eukaryotic translation initiation factor 4E-binding protein 1 (EIF4EBP1, Q13541); Eukaryotic translation initiation factor 4E (EIF4E, P06730); Hamartin (TSC1, Q92574); Tuberin (TSC2, P49815); Phosphatidylinositol-4,5-bisphosphate 3-kinase catalytic subunit gamma isoform (PIK3CG, P48736); Insulin (INS, P01308); GTP-binding protein Rheb (RHEB, Q15382); Large neutral amino acids transporter small subunit 1 (SLC7A5, Q01650); Insulin receptor substrate 2 (IRS2, Q9Y4H2); Phosphoinositide 3-kinase regulatory subunit 6 (PIK3R6, Q5UE93); Insulin receptor substrate 1 (IRS1, P35568); Insulin receptor (INSR, P06213)

## Metabolites
L-Leucine

## Summary
The branched chain amino acid (BCAA) leucine is able to signal transduction pathways that modulate translation initiation for protein synthesis in skeleton muscles. In the presence of leucine, hyperphosphorylation of 4E-BP1 causes its affinity for eIF4E to be lowered. This allows eIF4F protein complexes to recognize, unfold and guide the mRNA to the 43S preinitiation complex thereby increasing translation initiation. In addition, leucine has a transient affect on the release of insulin and/or enhances sensitivity of muscle cells to insulin. A culmination of both signals at the mammalian target of rapamycin (mTOR) and perhaps other signaling, such as PKCĪ“, are needed for maximum translation initiation to occur.

## References
PMID 11238774, PMID 16424142, PMID 2859121, PMID 2983222, PMID 2210055, PMID 7624799, PMID 12853948, PMID 12690205, PMID 11508278, PMID 1851997